Reaction: L-valine (MNXM199) [side 1] + Na(+) (MNXM27) [side 2] + L-homoserine (MNXM353) [side 2] = L-valine (MNXM199) [side 2] + Na(+) (MNXM27) [side 1] + L-homoserine (MNXM353) [side 1]
Mass and charge balanced. Transport between compartments.
Compounds:
- L-valine (MNXM199; chebi:57762), C5H11NO2, charge 0, SMILES CC(C)[C@H]([NH3+])C(=O)[O-]
- Na(+) (MNXM27; chebi:29101), Na, charge 1, SMILES [Na+]
- L-homoserine (MNXM353; chebi:57476), C4H9NO3, charge 0, SMILES [NH3+][C@@H](CCO)C(=O)[O-]

The same reaction in each source database:
- BiGG: L-Homoserine [cytosol] + Sodium [cytosol] + L-Valine [extracellular] = L-Valine [cytosol] + L-Homoserine [extracellular] + Sodium [extracellular]
- VMH: Sodium [extracellular] + L-homoserine [extracellular] + L-valine [cytosol] => Sodium [cytosol] + L-homoserine [cytosol] + L-valine [extracellular]

Names: Y+LAT2 Utilized transport

Source identifiers: BiGG r1894, VMH r1894
MetaNetX MNXR105806
